MTX1: pathway-derived functional interactions
Reactome functional interaction network. Organism: Homo sapiens.

- MTX1 is functionally linked, without direction, to [same complex, shared input] APOO, APOOL, CHCHD3, CHCHD6, DNAJC11, HSPA9, IMMT, MICOS10, MICOS13, TMEM11.
- MTX1 is functionally linked, without direction, to [same complex] MTX2, SAMM50.